Patidegib
KEGG drug group DG01274
Also called: Saridegib

## Class
- Antineoplastic
- DG01566  Hedgehog signaling inhibitor

## Members
- D10324  Patidegib (USAN/INN)
- D10325  Patidegib hydrochloride (USAN)
